SynGO synapse annotation of Ap3b2
GO-CAM causal activity model. Organism: Mus musculus.
Rationale: Figure 1b: "Cell surface NCAM was labeled by indirect immunofluorescence of formaldehyde-fixed hippocampal neurons maintained in culture for 12 d. Neurons were then permeabilized and labeled with antibodies against synaptophysin and AP-2 or AP-3. Note that NCAM- and synaptophysin-positive clusters colocalize with AP-2 and AP-3 accumulations" Figure 1c: "Hippocampal neurons maintained in culture for 12 d were colabeled with antibodies against synaptophysin, AP-2, and AP-3. Note overlapping accumulations of AP-2 and AP-3, which colocalize with synaptophysin-positive clusters" Presynaptic localization is further supported by AP3 involvement in SV endocytosis (Figure 8). The antibody for AP3 targeted AP3B2.. Experimental description: M&M: "To prepare cultures of hippocampal neurons, 1- to 3-d-old C57BL/6J and NCAM-/- mice of either sex from homozygous breeding pairs were used." antibody: "neuronal adaptin-like protein beta (βNAP) subunit of AP-3 (clone 18, catalog #610892)" note; this is AP3B2
Gene products: Ap3b2

Annotated activities:
1. activity of Ap3b2 [cell-based assay, confocal microscopy, immunodetection assay: PMID 24133283]
   occurs in: presynapse (part of hippocampal formation) [PMID 24133283]